A drug group

## Class
* Antiviral
* DG03198  Anti-HCV agent
* DG02000  HCV NS5B polymerase inhibitor

Name of this drug group: Beclabuvir
KEGG drug group DG01824

## Members
* D10610  Beclabuvir (USAN/INN)
* D10611  Beclabuvir hydrochloride (JAN/USAN)
